Curated chemical-gene interactions, Comparative Toxicogenomics Database
Organism: Homo sapiens

The compound results in increased expression of protein:
- BAX, CDKN1A, PCNA (PMID 20692244)

The compound results in decreased expression of protein:
- BCL2, CASP3, CDK2 (PMID 20692244)

The compound results in decreased expression of protein modified form:
- CDK1 (PMID 20692244)

The compound results in increased cleavage of protein:
- PARP1 (PMID 20692244)

The compound results in increased expression of protein modified form:
- RB1 (PMID 20692244)

Interactions in context:
- the compound inhibits the reaction [mibolerone results in increased expression of AR protein] (PMID 20692244)
- the compound results in decreased expression of and results in decreased activity of AR protein (PMID 20692244)
- the compound results in increased activity of and results in increased cleavage of CASP3 protein (PMID 20692244)

Compound: retigeric acid B (MeSH C540615)
